A human disease entry

Genes
  (OMOD1) GPC6 (glypican 6)
  (OMOD2) FZD2 (frizzled class receptor 2)

Pathways
  Wnt signaling pathway (hsa04310)

Networks
  WNT signaling (nt06505)
  IgSF CAM signaling (nt06546)

Name of this disease: Omodysplasia
KEGG disease H02154
Category: Congenital malformation

Autosomal recessive omodysplasia (OMOD1) is a genetic condition characterized by short-limbed short stature, craniofacial dysmorphism, and variable developmental delay. It is caused by mutations in glypican 6 (GPC6). An autosomal dominant form (OMOD2) involving only the upper limbs was later recognized as a separate disorder.

Parent group
  Heparan sulfate proteoglycan gene defects

Classification
  Human diseases in ICD-11 classification > 20 Developmental anomalies > Multiple developmental anomalies or syndromes > LD24  Syndromes with skeletal anomalies as a major feature
  Pathway-based classification of diseases > Signal transduction > nt06505  WNT signaling
  Pathway-based classification of diseases > Cellular processes > nt06546  IgSF CAM signaling

Cross-references
  ICD-11: LD24.A
  MeSH: C537746 C567664
  OMIM: 258315 164745

References
  Campos-Xavier AB et al. Mutations in the heparan-sulfate proteoglycan glypican 6 (GPC6) impair endochondral ossification and cause recessive omodysplasia. Am J Hum Genet 84:760-70 (2009) doi:10.1016/j.ajhg.2009.05.002
  Saal HM et al. A mutation in FRIZZLED2 impairs Wnt signaling and causes autosomal dominant omodysplasia. Hum Mol Genet 24:3399-409 (2015) doi:10.1093/hmg/ddv088
